Caption: Pellino family in B cell and T cell. Pellino1 inhibits noncanonical NF-κB activation by K48 ubiquitination of NIK to downregulate nuclear p52 and Rel B in the noncanonical NF-κB pathway. Pellino1 also negatively regulates T cell activation and prevents autoimmunity by specific K48 ubiquitination of c-Rel to inhibit NF-κB activation.
Paper: The Emerging Roles of Pellino Family in Pattern Recognition Receptor Signaling. E Zhang, et al. Front Immunol. 2022;13:728794. PMC8860249, F6
Pathway figure: Emerging Roles of Pellino Family in Pattern Recognition Receptor Signaling
